RARA (retinoic acid receptor alpha)
Homo sapiens, OmniPath curated transcription factor targets

Targets, with the resources that list them (44):
- ANXA8 (annexin A8): CollecTRI, DoRothEA, TRRUST; PMID 1313714
- TNFAIP2 (TNF alpha induced protein 2): ARACNe-GTEx, CollecTRI, DoRothEA, DoRothEA-A, HTRI, HTRIdb, RegNetwork, TRED; PMID 21310893
- CRH (corticotropin releasing hormone): CollecTRI, DoRothEA, ExTRI, TRRUST; PMID 19596122, 24346134
- GPRC5A (G protein-coupled receptor class C group 5 member A): CollecTRI, DoRothEA, DoRothEA-A, HTRI, HTRIdb, PAZAR, TFe; PMID 17239240, 19279407
- PLAAT4 (phospholipase A and acyltransferase 4): DoRothEA, PAZAR, RegNetwork, TRED; PMID 17239240
- CRABP1 (cellular retinoic acid binding protein 1): CollecTRI, DoRothEA, TRRUST; PMID 18000064
- CCNA2 (cyclin A2): KEGG
- ETS1 (ETS proto-oncogene 1, transcription factor): CollecTRI, DoRothEA, FANTOM4, PAZAR, RegNetwork, TRED, TRRUST; PMID 11327309
- RARRES1 (retinoic acid receptor responder 1): DoRothEA, PAZAR; PMID 17239240
- BTG2 (BTG anti-proliferation factor 2): CollecTRI, DoRothEA, DoRothEA-A, PAZAR, TFe; PMID 17234770
- GNRH2 (gonadotropin releasing hormone 2): CollecTRI, DoRothEA, ExTRI, TRRUST; PMID 17451432
- CXCR5 (C-X-C motif chemokine receptor 5): CollecTRI, DoRothEA, DoRothEA-A, ExTRI, HTRI, HTRIdb, TRRUST; PMID 14993281
- PLAT (plasminogen activator, tissue type): CollecTRI, DoRothEA, DoRothEA-A, GEREDB, HTRI, HTRIdb, PAZAR, RegNetwork, TRED; PMID 12935977, 19538480, 7556191
- SLCO1B3 (solute carrier organic anion transporter family member 1B3): CollecTRI, ExTRI, NTNU.Curated, SIGNOR; PMID 15322262
- HNF4A (hepatocyte nuclear factor 4 alpha): CollecTRI, DoRothEA, RegNetwork, TRED, TRRUST; PMID 11585914
- SCD (stearoyl-CoA desaturase): CollecTRI, DoRothEA, RegNetwork, TRED, TRRUST; PMID 11397803
- G0S2 (G0/G1 switch 2): CollecTRI, DoRothEA, HTRI, HTRIdb; PMID 21310893
- MUC5AC (mucin 5AC, oligomeric mucus/gel-forming): CollecTRI, DoRothEA, ExTRI, GEREDB, NTNU.Curated, RegNetwork, TRED, TRRUST; PMID 11171071, 12042033
- SMAD3 (SMAD family member 3): CollecTRI, DoRothEA, HTRI, HTRIdb, ReMap; PMID 21310893
- HCK (HCK proto-oncogene, Src family tyrosine kinase): CollecTRI, DoRothEA, ExTRI, TRRUST; PMID 21993313
- RAI1 (retinoic acid induced 1): ARACNe-GTEx, DoRothEA, PAZAR; PMID 17239240
- CCNA1 (cyclin A1): CollecTRI, DoRothEA, DoRothEA-A, KEGG, SIGNOR, TRRUST; PMID 11090075
- NRIP1 (nuclear receptor interacting protein 1): CollecTRI, DoRothEA, DoRothEA-A, HTRI, HTRIdb, RegNetwork, TRED; PMID 21310893
- THBD (thrombomodulin): ARACNe-GTEx, CollecTRI, DoRothEA, GEREDB, TRRUST; PMID 11036068, 15020266, 9269772, 9720716
- ABCC3 (ATP binding cassette subfamily C member 3): CollecTRI, DoRothEA, ExTRI, TRRUST; PMID 17272513
- CASP9 (caspase 9): CollecTRI, DoRothEA, DoRothEA-A, ExTRI, PAZAR, TFe; PMID 16166294
- SFTPB (surfactant protein B): CollecTRI, DoRothEA, ExTRI, GEREDB, RegNetwork, TRED, TRRUST; PMID 10070102, 10617585, 11274148, 15044588
- JUP (junction plakoglobin): KEGG
- DUSP6 (dual specificity phosphatase 6): KEGG
- RPTOR (regulatory associated protein of MTOR complex 1): CollecTRI, DoRothEA, DoRothEA-A, ExTRI, HTRI, HTRIdb, TRRUST; PMID 21060808
- PRKCA (protein kinase C alpha): CollecTRI, DoRothEA, RegNetwork, TRED, TRRUST; PMID 11525643
- FGFBP1 (fibroblast growth factor binding protein 1): CollecTRI, DoRothEA, ExTRI, TRRUST; PMID 11077050
- HSD17B2 (hydroxysteroid 17-beta dehydrogenase 2): CollecTRI, DoRothEA, DoRothEA-A, HTRI, HTRIdb, TRRUST; PMID 17538076, 18270252
- RARB (retinoic acid receptor beta): CollecTRI, DoRothEA, DoRothEA-A, ExTRI, PAZAR, RegNetwork, TRED, TRRUST; PMID 10629053, 10629091, 10929206, 11497266, 11839811, 1316240, 1318502, 14528273 and 11 more
- MAOB (monoamine oxidase B): CollecTRI, DoRothEA, DoRothEA-A, ExTRI, HTRI, HTRIdb, NTNU.Curated, TRRUST; PMID 19401466
- CYP1A1 (cytochrome P450 family 1 subfamily A member 1): CollecTRI, DoRothEA, TRRUST; PMID 15325265
- SMYD5 (SMYD family member 5): DoRothEA, PAZAR; PMID 17239240
- MACROD1 (mono-ADP ribosylhydrolase 1): CollecTRI, DoRothEA, JASPAR, TRRUST; PMID 19698236
- PLAU (plasminogen activator, urokinase): ARACNe-GTEx, CollecTRI, DoRothEA, ExTRI, NTNU.Curated, RegNetwork, TRED, TRRUST; PMID 10361124
- NR1I3 (nuclear receptor subfamily 1 group I member 3): CollecTRI, DoRothEA, DoRothEA-A, HTRI, HTRIdb, TRRUST; PMID 20211151
- FOLR2 (folate receptor beta): CollecTRI, DoRothEA, ExTRI, HTRI, HTRIdb; PMID 12543860, 16740727
- TPO (thyroid peroxidase): CollecTRI, DoRothEA, DoRothEA-A, HTRI, HTRIdb, RegNetwork, TRED; PMID 14725900
- ICAM1 (intercellular adhesion molecule 1): ARACNe-GTEx, CollecTRI, DoRothEA, ExTRI, RegNetwork, TRED, TRRUST; PMID 1355009, 7647034, 7914515
- CDKN1A (cyclin dependent kinase inhibitor 1A): ARACNe-GTEx, CollecTRI, DoRothEA, ExTRI, NTNU.Curated, RegNetwork, TRED, TRRUST; PMID 10356361, 21383775, 24821728
